Pantetheinase (gene VNN1, UniProt O95497, HMDBP01934, locus 6q23-q24); also called Pantetheine hydrolase, Tiff66, Vanin-1, Vascular non-inflammatory molecule 1

Organism: Homo sapiens
Type: enzyme
EC: 3.5.1.92
Location: Cell membrane; Lipid-anchor; GPI-anchor (Potential)
General function: Involved in hydrolase activity, acting on carbon-nitrogen (but not peptide) bonds, in linear amides
Specific function: Amidohydrolase that hydrolyzes specifically one of the carboamide linkages in D-pantetheine thus recycling pantothenic acid (vitamin B5) and releasing cysteamine.
Domains: CN_hydrolase (PF00795)

Reactions:
reaction R02973 (experimental data)

Associated metabolites:
Cysteamine; Pantothenic acid; Pantetheine; Water

Pathways:
Pantothenate and CoA Biosynthesis (SMP00027); Pantothenate and CoA biosynthesis (map00770)

Gene Ontology:
Biological process: chronic inflammatory response; response to oxidative stress; innate immune response; positive regulation of T cell differentiation in thymus; pantothenate metabolic process; negative regulation of apoptotic process; acute inflammatory response; cellular component movement; cell-cell adhesion
Cellular component: anchored to membrane; plasma membrane; integral to membrane
Function: catalytic activity; hydrolase activity; hydrolase activity, acting on carbon-nitrogen (but not peptide) bonds; hydrolase activity, acting on carbon-nitrogen (but not peptide) bonds, in linear amides
Molecular function: pantetheine hydrolase activity; GPI anchor binding
Process: nitrogen compound metabolic process; metabolic process

References:
PMID 14574404, PMID 19159218, PMID 14702039, PMID 15489334, PMID 16335952, PMID 15084671, PMID 9790769, PMID 10567687, PMID 11491533, PMID 19322213